# Sulfacetamide Drug Metabolism Action Pathway (SMP0143080, PW144748)

Organism: Homo sapiens
Category: Metabolite Pathway / Drug Action

## Compounds and other labels in the diagram
Sulfacetamide